Maleic hydrazide: biotransformation pathway (enviPath, EAWAG-SOIL)

Under aerobic conditions maleic hydrazide was rapidly degraded with a half-life of 0.2 to 3 days. The only identified major product was CO2. Mineralization was observed to a large extent. Low levels of the minor metabolites maleimide, maleic acid and succinic acid are also observed, but the maximum amount of any of the metabolites did not exceed 10% AR.

Transformation steps:
1. Maleic hydrazide (C1=CC(=NNC1=O)O) => Maleimide (C1=CC(=O)NC1=O)
2. Maleic hydrazide (C1=CC(=NNC1=O)O) => Maleic acid (C(=C/C(=O)O)/C(=O)O)
3. Maleimide (C1=CC(=O)NC1=O) => CO2 (C(=O)=O)
4. Maleic acid (C(=C/C(=O)O)/C(=O)O) => [butanedioic acid] (C(CC(=O)O)C(=O)O); rule bt0291-1129 SMIRKS [#6:1]=[#6:2]>>[#6:1]-[#6:2]
5. [butanedioic acid] (C(CC(=O)O)C(=O)O) => CO2 (C(=O)=O)